hexacosanoyl-CoA(4-) (Homo sapiens): relations recorded in HumanCyc
Pathway Commons derived these pairs by rule from the database's reactions. Any PMIDs belong to those reactions, and may not test the pair.

hexacosanoyl-CoA(4-) is used to produce N-hexacosanoylsphinganine.
hexacosanoyl-CoA(4-) reacts with sphinganine(1+).